Galactose metabolism in Saccharomyces cerevisiae S288C
Subsystem of Dikicioglu2018 - Genome-scale metabolic model of Saccharomyces cerevisiae including comprehensive iron metabolism network (BioModels MODEL1709260000), a genome-scale metabolic model of Saccharomyces cerevisiae S288C. It holds 5 reactions and 4 genes.
The model assigns no subsystems; reactions are grouped by the KEGG pathway of their KEGG reaction, so a group may be only a fragment of its pathway.

- ATP + D-galactose -> ADP + alpha-D-galactose 1-phosphate + H+ in the cytoplasm. galactokinase, encoded by GAL1 [YBR020W].
- alpha-D-galactose 1-phosphate + H+ + UTP -> diphosphate + UDP-D-galactose in the cytoplasm. galactose-1-phosphate uridylyltransferase, encoded by GAL7 [YBR018C].
- alpha-D-galactose 1-phosphate + UDP-D-glucose <-> D-glucose 1-phosphate + UDP-D-galactose in the cytoplasm. UDPglucose--hexose-1-phosphate uridylyltransferase, encoded by GAL7 [YBR018C].
- D-glucose 1-phosphate + H+ + UTP <-> diphosphate + UDP-D-glucose in the cytoplasm. UTP-glucose-1-phosphate uridylyltransferase, encoded by UGP1 [YKL035W]. PMID 7588797.
- H2O + sucrose -> D-fructose + D-glucose in the extracellular. sucrose hydrolyzing enxyme, encoded by SUC2 [YIL162W].

Genes: GAL1, GAL7, SUC2, UGP1